Chondrochloren B
KEGG compound C22940
Also called: (2R,3R,4R,5E,8S,9S,10R)-N-[(Z)-2-(3-Chloro-4-hydroxyphenyl)ethenyl]-2-ethoxy-3,9-dihydroxy-4-methoxy-6,8,10-trimethyl-7-oxotetradec-5-enamide

## Reactions
* 1'-Carboxy-chondrochloren B + FAD <=> Chondrochloren B + CO2 + FADH2 (R13352, EC 4.1.1.129)
